Caption: Comparative transcriptome analysis of genes involved in the gypenoside biosynthetic pathway. (A) Different plant parts of G. pentaphyllum. (B) A simplified representation of the gypenoside biosynthetic pathway. Gypenoside enzyme-encoding genes are divided into two groups—early and late. Early biosynthesis genes (EBGs) encode enzymes leading to 2,3-oxidosqualene production, whereas late biosynthesis genes (LBGs) encode enzymes leading to gypenoside production. The expression value of each gene is coloured in log10 (FPKM) in seven tissues: root, stem, tendril, young leaf, mature leaf, flower, and fruit. Low to high expression is indicated by a change in colour from green to red. Genes showing young leaf-specific expression are indicated in red. Dashed arrows indicate that the gene function needs to be verified.
Paper: Chromosome-level genome assembly of Gynostemma pentaphyllum provides insights into gypenoside biosynthesis. Ding Huang, et al. DNA Res. 2021 Oct;28(5):dsab018. PMC8476931, F3
Pathway figure: Chromosome-level genome assembly of Gynostemma pentaphyllum provides insights into gypenoside biosynthesis
